Relations between molecules in a Homo sapiens pathway from NCI Pathway Interaction Database (part 1 of 3).
Pathway Commons derived these pairs by rule from the database's reactions. Any PMIDs belong to those reactions, and may not test the pair.

Ca ++ affects CALM1 [PMID 9852580, 15381065, 15628869]; CALM2, CALM3 [PMID 9852580]; HSP90AA1 [PMID 10376602, 10376603, 10908731, 11978735, 12171920, 16839566]; MAPK1, MAPK3 [PMID 1330321, 7898932, 7992057, 8223433, 8226933, 8248196 and 72 more]; NOS3 [PMID 10376602, 10376603, 10908731, 11425855, 11978735, 12171920 and 6 more]; PRKCA [PMID 8486706, 8903320, 9296496, 9398617, 11704645, 11940581 and 6 more]; PRKCB [PMID 8903320, 9296496, 10327068, 11704645, 12598525, 15905535].
GTP affects MAPK1, MAPK3 [PMID 1330321, 7898932, 7992057, 8223433, 8226933, 8248196 and 68 more].
17beta-hydroxy-5alpha-androstan-3-one affects PIK3CA, PIK3R1 [PMID 7508938, 8223433, 9600074, 9632797, 10362354, 10585289 and 6 more].
testosterone affects PIK3CA [PMID 7508938, 8223433, 9600074, 9632797, 10362354, 10585289 and 6 more]; PIK3R1 [PMID 7508938, 8223433, 9600074, 9632797, 10362354, 10585289 and 7 more].
sphingosine 1-phosphate affects MAPK1, MAPK3 [PMID 1330321, 7898932, 7992057, 8223433, 8226933, 8248196 and 71 more]; PLCG1 [PMID 7513258, 9299537, 9681449, 10734310, 12761884].
AKT1 changes the state of NOS3 [PMID 10376602, 10376603, 10671564, 10908731, 11029403, 11044445 and 113 more].
Each of BLK, FGR changes the state of ARFGAP1 [PMID 1708307, 8125934, 8316840, 8903320, 9115251, 9388229 and 14 more]; CALM1, CALM2, CALM3 [PMID 1708307, 8125934, 8316840, 8903320, 9115251, 9398617 and 16 more]; CHN2 [PMID 1708307, 8125934, 8316840, 8903320, 9115251, 9398617 and 14 more]; HRAS [PMID 1379346, 1708307, 7637786, 7684828, 7828890, 8125934 and 44 more]; KRAS [PMID 1708307, 8125934, 8316840, 8903320, 9115251, 9398617 and 16 more]; NFATC2 [PMID 1708307, 8125934, 8316840, 8903320, 9115251, 9398617 and 14 more]; NRAS [PMID 1379346, 1708307, 8125934, 8316840, 8903320, 9115251 and 24 more]; PRKCA [PMID 1708307, 8125934, 8316840, 8319594, 8486706, 8903320 and 22 more]; PRKCB, PRKCG [PMID 1708307, 8125934, 8316840, 8319594, 8903320, 9115251 and 16 more]; PRKCD [PMID 1708307, 7935392, 8125934, 8316840, 8319594, 8903320 and 21 more]; PRKCE [PMID 1708307, 7737351, 8125934, 8316840, 8319594, 8486706 and 20 more]; PRKCH [PMID 1708307, 8125934, 8316840, 8319594, 8903320, 9115251 and 14 more]; PRKCQ [PMID 1708307, 3919143, 8125934, 8316840, 8319594, 8903320 and 20 more]; PRRT2 [PMID 1708307, 8125934, 8316840, 8903320, 9115251, 9398617 and 15 more]; RASGRP1 [PMID 1708307, 8125934, 8316840, 8903320, 9115251, 9398617 and 15 more]; RASGRP2 [PMID 1708307, 8125934, 8316840, 8903320, 9115251, 9398617 and 15 more]; RRAS [PMID 1708307, 8125934, 8316840, 8903320, 9115251, 9228027 and 22 more]; TRPC3 [PMID 1708307, 8125934, 8316840, 8903320, 9115251, 9398617 and 14 more].
BLNK changes the state of ARFGAP1 [PMID 1319997, 1708307, 2558572, 3144974, 8125934, 8316840 and 21 more]; CALM1, CALM2, CALM3 [PMID 1319997, 1708307, 2558572, 3144974, 8125934, 8316840 and 23 more]; CHN2 [PMID 1319997, 1708307, 2558572, 3144974, 8125934, 8316840 and 21 more]; HRAS [PMID 1319997, 1379346, 1708307, 2558572, 3144974, 7637786 and 51 more]; KRAS [PMID 1319997, 1708307, 2558572, 3144974, 8125934, 8316840 and 23 more]; NFATC2 [PMID 1319997, 1708307, 2558572, 3144974, 8125934, 8316840 and 21 more]; NRAS [PMID 1319997, 1379346, 1708307, 2558572, 3144974, 8125934 and 31 more]; PRKCA [PMID 1319997, 1374290, 1376928, 1599430, 1705565, 1708307 and 48 more]; PRKCB [PMID 1319997, 1374290, 1376928, 1599430, 1705565, 1708307 and 39 more]; PRKCD [PMID 1319997, 1374290, 1376928, 1599430, 1705565, 1708307 and 38 more]; PRKCE [PMID 1319997, 1374290, 1376928, 1599430, 1705565, 1708307 and 38 more]; PRKCG [PMID 1319997, 1374290, 1376928, 1599430, 1705565, 1708307 and 35 more]; PRKCH [PMID 1319997, 1374290, 1376928, 1599430, 1705565, 1708307 and 32 more]; PRKCQ [PMID 1319997, 1374290, 1376928, 1599430, 1705565, 1708307 and 38 more]; PRRT2 [PMID 1319997, 1708307, 2558572, 3144974, 8125934, 8316840 and 22 more]; RASGRP1 [PMID 1319997, 1374290, 1376928, 1599430, 1705565, 1708307 and 40 more]; RASGRP2 [PMID 1319997, 1374290, 1376928, 1599430, 1705565, 1708307 and 34 more]; RRAS [PMID 1319997, 1708307, 2558572, 3144974, 8125934, 8316840 and 29 more]; TRPC3 [PMID 1319997, 1374290, 1376928, 1599430, 1705565, 1708307 and 36 more].
BTK changes the state of ARFGAP1 [PMID 1319997, 1708307, 2558572, 3144974, 8125934, 8316840 and 21 more]; CALM1, CALM2, CALM3 [PMID 1319997, 1708307, 2558572, 3144974, 8125934, 8316840 and 23 more]; CHN2 [PMID 1319997, 1708307, 2558572, 3144974, 8125934, 8316840 and 21 more]; HRAS [PMID 1319997, 1379346, 1708307, 2558572, 3144974, 7637786 and 51 more]; KRAS [PMID 1319997, 1708307, 2558572, 3144974, 8125934, 8316840 and 23 more]; NFATC2 [PMID 1319997, 1708307, 2558572, 3144974, 8125934, 8316840 and 21 more]; NRAS [PMID 1319997, 1379346, 1708307, 2558572, 3144974, 8125934 and 31 more]; PRKCA [PMID 1319997, 1374290, 1376928, 1599430, 1705565, 1708307 and 54 more]; PRKCB [PMID 1319997, 1374290, 1376928, 1599430, 1705565, 1708307 and 45 more]; PRKCD [PMID 1319997, 1374290, 1376928, 1599430, 1705565, 1708307 and 54 more]; PRKCE [PMID 1319997, 1374290, 1376928, 1599430, 1705565, 1708307 and 45 more]; PRKCG [PMID 1319997, 1374290, 1376928, 1599430, 1705565, 1708307 and 35 more]; PRKCH [PMID 1319997, 1374290, 1376928, 1599430, 1705565, 1708307 and 32 more]; PRKCQ [PMID 1319997, 1374290, 1376928, 1599430, 1705565, 1708307 and 47 more]; PRRT2 [PMID 1319997, 1708307, 2558572, 3144974, 8125934, 8316840 and 22 more]; RASGRP1 [PMID 1319997, 1374290, 1376928, 1599430, 1705565, 1708307 and 48 more]; RASGRP2 [PMID 1319997, 1374290, 1376928, 1599430, 1705565, 1708307 and 42 more]; RRAS [PMID 1319997, 1708307, 2558572, 3144974, 8125934, 8316840 and 29 more]; TRPC3 [PMID 1319997, 1374290, 1376928, 1599430, 1705565, 1708307 and 43 more].
Each of CALM1, CALM2, CALM3 changes the state of NOS3 [PMID 10376602, 10376603, 10908731, 11425855, 11978735, 12171920 and 1 more].
CBL changes the state of ARFGAP1 [PMID 1708307, 8125934, 8316840, 8903320, 9115251, 9388229 and 14 more]; CALM1, CALM2, CALM3 [PMID 1708307, 8125934, 8316840, 8903320, 9115251, 9398617 and 16 more]; CHN2 [PMID 1708307, 8125934, 8316840, 8903320, 9115251, 9398617 and 14 more]; HRAS [PMID 1379346, 1708307, 7637786, 7684828, 7828890, 8125934 and 44 more]; KRAS [PMID 1708307, 8125934, 8316840, 8903320, 9115251, 9398617 and 16 more]; NFATC2 [PMID 1708307, 8125934, 8316840, 8903320, 9115251, 9398617 and 14 more]; NRAS [PMID 1379346, 1708307, 8125934, 8316840, 8903320, 9115251 and 24 more]; PRKCA [PMID 1334462, 1708307, 2196173, 8125934, 8316840, 8319594 and 26 more]; PRKCB [PMID 1334462, 1708307, 2196173, 8125934, 8316840, 8319594 and 20 more]; PRKCD [PMID 1334462, 1708307, 2196173, 7499357, 7935392, 8125934 and 34 more]; PRKCE [PMID 1334462, 1708307, 2196173, 7737351, 8125934, 8316840 and 25 more]; PRKCG [PMID 1708307, 8125934, 8316840, 8319594, 8903320, 9115251 and 16 more]; PRKCH [PMID 1708307, 8125934, 8316840, 8319594, 8903320, 9115251 and 14 more]; PRKCQ [PMID 1334462, 1708307, 2196173, 3919143, 8125934, 8316840 and 27 more]; PRRT2 [PMID 1708307, 8125934, 8316840, 8903320, 9115251, 9398617 and 15 more]; RASGRP1 [PMID 1334462, 1708307, 2196173, 8125934, 8316840, 8903320 and 21 more]; RASGRP2 [PMID 1334462, 1708307, 2196173, 8125934, 8316840, 8903320 and 21 more]; RRAS [PMID 1708307, 8125934, 8316840, 8903320, 9115251, 9228027 and 22 more]; TRPC3 [PMID 1334462, 1708307, 2196173, 8125934, 8316840, 8903320 and 19 more].
FLT1 changes the state of PIK3CA, PIK3R1 [PMID 7508938, 8223433, 9600074, 9632797, 10362354, 10585289 and 6 more]; PLCG1 [PMID 7513258, 8903320, 9160888, 9299537, 9398617, 9681449 and 8 more].
FYN changes the state of ARFGAP1 [PMID 1708307, 8125934, 8316840, 8903320, 9115251, 9388229 and 14 more]; CALM1, CALM2, CALM3 [PMID 1708307, 8125934, 8316840, 8903320, 9115251, 9398617 and 16 more]; CHN2 [PMID 1708307, 8125934, 8316840, 8903320, 9115251, 9398617 and 15 more]; HRAS [PMID 1371879, 1377053, 1379346, 1569084, 1708307, 1721591 and 143 more]; KRAS [PMID 1371879, 1377053, 1569084, 1708307, 1721591, 1898771 and 121 more]; NFATC2 [PMID 1708307, 8125934, 8316840, 8903320, 9115251, 9398617 and 14 more]; NRAS [PMID 1371879, 1377053, 1379346, 1569084, 1708307, 1721591 and 127 more]; PRKCA [PMID 1334462, 1708307, 2196173, 8125934, 8316840, 8319594 and 26 more]; PRKCB [PMID 1334462, 1708307, 2196173, 8125934, 8316840, 8319594 and 20 more]; PRKCD [PMID 1334462, 1708307, 2196173, 7499357, 7935392, 8125934 and 35 more]; PRKCE [PMID 1334462, 1708307, 2196173, 7737351, 8125934, 8316840 and 25 more]; PRKCG [PMID 1708307, 8125934, 8316840, 8319594, 8903320, 9115251 and 16 more]; PRKCH [PMID 1708307, 8125934, 8316840, 8319594, 8903320, 9115251 and 14 more]; PRKCQ [PMID 1334462, 1708307, 2196173, 3919143, 8125934, 8316840 and 27 more]; PRRT2 [PMID 1708307, 8125934, 8316840, 8903320, 9115251, 9398617 and 15 more]; RASGRP1 [PMID 1334462, 1708307, 2196173, 8125934, 8316840, 8903320 and 21 more]; RASGRP2 [PMID 1334462, 1708307, 2196173, 8125934, 8316840, 8903320 and 21 more]; RRAS [PMID 1708307, 7997267, 8125934, 8316840, 8903320, 9032297 and 28 more]; TRPC3 [PMID 1334462, 1708307, 2196173, 8125934, 8316840, 8903320 and 19 more].
GAB1 changes the state of ABI1 [PMID 1374684, 1381348, 1652056, 2466336, 2833705, 7543144 and 163 more]; ABI2, WASF1 [PMID 1374684, 1381348, 1652056, 2466336, 2833705, 7543144 and 151 more]; ADAP1 [PMID 1652056, 7982920, 8052307, 9029085, 9307042, 9593664 and 24 more]; AKT1 [PMID 1374684, 1381348, 1652056, 2466336, 2833705, 7543144 and 193 more]; AKT2 [PMID 1374684, 1381348, 1652056, 2466336, 2833705, 7543144 and 149 more]; AKT3 [PMID 1374684, 1381348, 1652056, 2466336, 2833705, 7543144 and 144 more]; APC, ARHGEF4 [PMID 1652056, 7982920, 8052307, 9029085, 9307042, 9593664 and 24 more]; ARAP3 [PMID 1652056, 7982920, 8052307, 9029085, 9307042, 9593664 and 24 more]; ARF6 [PMID 1652056, 7982920, 8052307, 9029085, 9307042, 9593664 and 27 more]; BRK1, CYFIP2, NCKAP1, WASF2 [PMID 1374684, 1381348, 1652056, 2466336, 2833705, 7543144 and 159 more]; BTK [PMID 1374684, 1381348, 1652056, 2466336, 2833705, 7543144 and 159 more]; CTNNA1, CTNNB1 [PMID 10376602, 10376603, 10908731, 11029009, 11029403, 11044445 and 14 more]; CYTH1 [PMID 1652056, 7982920, 8052307, 9029085, 9072969, 9307042 and 25 more]; CYTH2 [PMID 1652056, 7982920, 8052307, 9029085, 9072969, 9307042 and 27 more]; CYTH3 [PMID 1652056, 7982920, 8052307, 9029085, 9072969, 9307042 and 28 more]; DOK1 [PMID 1652056, 7982920, 8052307, 9029085, 9307042, 9593664 and 25 more]; EPS8 [PMID 1652056, 7982920, 8052307, 9029085, 9307042, 9593664 and 29 more]; GSN [PMID 1652056, 7982920, 8052307, 8744948, 9029085, 9307042 and 24 more]; HRAS [PMID 1549362, 1652056, 2116237, 2121370, 2833817, 7637787 and 55 more]; ITK [PMID 1374684, 1381348, 1652056, 2466336, 2833705, 7543144 and 147 more]; MTOR [PMID 1652056, 7982920, 8052307, 9029085, 9307042, 9593664 and 27 more]; PDPK1 [PMID 1374684, 1381348, 1652056, 2466336, 2833705, 7543144 and 147 more]; PIK3CA [PMID 1375946, 1381348, 1652056, 1718989, 7499247, 7513258 and 70 more]; PLCG1 [PMID 1374684, 1381348, 1656221, 2466336, 2833705, 7513258 and 148 more]; PRKG1 [PMID 10376602, 10376603, 10908731, 11029009, 11029403, 11044445 and 14 more]; RAC1 [PMID 1374684, 1381348, 1652056, 2466336, 2833705, 7479768 and 354 more]; SGK1 [PMID 1652056, 7982920, 8052307, 9029085, 9307042, 9593664 and 25 more]; SOS1 [PMID 1374684, 1381348, 1652056, 2466336, 2833705, 7543144 and 167 more]; VAV2 [PMID 1374684, 1381348, 1652056, 2466336, 2833705, 7543144 and 155 more].
GRAP2 changes the state of ABI1 [PMID 1374684, 1381348, 1652056, 2466336, 2833705, 7543144 and 163 more]; ABI2, WASF1 [PMID 1374684, 1381348, 1652056, 2466336, 2833705, 7543144 and 151 more]; ADAP1 [PMID 1652056, 7982920, 8052307, 9029085, 9307042, 9593664 and 24 more]; AKT1 [PMID 1374684, 1381348, 1652056, 2466336, 2833705, 7543144 and 183 more]; AKT2 [PMID 1374684, 1381348, 1652056, 2466336, 2833705, 7543144 and 149 more]; AKT3 [PMID 1374684, 1381348, 1652056, 2466336, 2833705, 7543144 and 144 more]; APC, ARHGEF4 [PMID 1652056, 7982920, 8052307, 9029085, 9307042, 9593664 and 24 more]; ARAP3 [PMID 1652056, 7982920, 8052307, 9029085, 9307042, 9593664 and 24 more]; ARF6 [PMID 1652056, 7982920, 8052307, 9029085, 9307042, 9593664 and 27 more]; ARFGAP1 [PMID 1708307, 8125934, 8316840, 8903320, 9115251, 9388229 and 14 more]; BRK1, CYFIP2, NCKAP1, WASF2 [PMID 1374684, 1381348, 1652056, 2466336, 2833705, 7543144 and 159 more]; BTK [PMID 1374684, 1381348, 1652056, 2466336, 2833705, 7518558 and 157 more]; CALM1, CALM2, CALM3 [PMID 1708307, 8125934, 8316840, 8903320, 9115251, 9398617 and 16 more]; CHN2 [PMID 1708307, 8125934, 8316840, 8903320, 9115251, 9398617 and 14 more]; CYTH1 [PMID 1652056, 7982920, 8052307, 9029085, 9072969, 9307042 and 25 more]; CYTH2 [PMID 1652056, 7982920, 8052307, 9029085, 9072969, 9307042 and 27 more]; CYTH3 [PMID 1652056, 7982920, 8052307, 9029085, 9072969, 9307042 and 28 more]; DOK1 [PMID 1652056, 7982920, 8052307, 9029085, 9307042, 9593664 and 25 more]; EPS8 [PMID 1652056, 7982920, 8052307, 9029085, 9307042, 9593664 and 29 more]; GAB1 [PMID 1374684, 1381348, 1652056, 2466336, 2833705, 7543144 and 147 more]; GSN [PMID 1652056, 7982920, 8052307, 8744948, 9029085, 9307042 and 24 more]; HRAS [PMID 1379346, 1549362, 1652056, 1708307, 2116237, 2121370 and 106 more]; ITK [PMID 1652056, 7518558, 7982920, 8052307, 8629002, 8630736 and 29 more]; KRAS [PMID 1708307, 8125934, 8316840, 8903320, 9115251, 9398617 and 16 more]; MTOR [PMID 1652056, 7982920, 8052307, 9029085, 9307042, 9593664 and 27 more]; NFATC2 [PMID 1708307, 8125934, 8316840, 8903320, 9115251, 9398617 and 14 more]; NRAS [PMID 1379346, 1708307, 8125934, 8316840, 8903320, 9115251 and 24 more]; PDPK1 [PMID 1374684, 1381348, 1652056, 2466336, 2833705, 7543144 and 146 more]; PIK3CA [PMID 1652056, 7982920, 8052307, 9029085, 9307042, 9593664 and 23 more]; PRKCA [PMID 1334462, 1708307, 2196173, 7612269, 8034732, 8125934 and 31 more].
GRAP2 changes the state of PRKCB [PMID 1334462, 1708307, 2196173, 7612269, 8034732, 8125934 and 25 more]; PRKCD [PMID 1334462, 1708307, 2196173, 7499357, 7612269, 7935392 and 39 more]; PRKCE [PMID 1334462, 1708307, 2196173, 7612269, 7737351, 8034732 and 30 more]; PRKCG [PMID 1708307, 8125934, 8316840, 8319594, 8903320, 9115251 and 16 more]; PRKCH [PMID 1708307, 8125934, 8316840, 8319594, 8903320, 9115251 and 14 more]; PRKCQ [PMID 1334462, 1708307, 2196173, 3919143, 7612269, 8034732 and 32 more]; PRRT2 [PMID 1708307, 8125934, 8316840, 8903320, 9115251, 9398617 and 15 more]; RAC1 [PMID 1374684, 1381348, 1652056, 2466336, 2833705, 7543144 and 210 more]; RASGRP1 [PMID 1334462, 1708307, 2196173, 7612269, 8034732, 8125934 and 26 more]; RASGRP2 [PMID 1334462, 1708307, 2196173, 7612269, 8034732, 8125934 and 26 more]; RRAS [PMID 1708307, 8125934, 8316840, 8903320, 9115251, 9228027 and 22 more]; SGK1 [PMID 1652056, 7982920, 8052307, 9029085, 9307042, 9593664 and 25 more]; SOS1 [PMID 1374684, 1381348, 1652056, 2466336, 2833705, 7543144 and 156 more]; TRPC3 [PMID 1334462, 1708307, 2196173, 7612269, 8034732, 8125934 and 24 more]; VAV2 [PMID 1374684, 1381348, 1652056, 2466336, 2833705, 7543144 and 145 more].
HCK changes the state of ARFGAP1 [PMID 1708307, 8125934, 8316840, 8903320, 9115251, 9388229 and 14 more]; CALM1, CALM2, CALM3 [PMID 1708307, 8125934, 8316840, 8903320, 9115251, 9398617 and 16 more]; CHN2 [PMID 1708307, 8125934, 8316840, 8903320, 9115251, 9398617 and 14 more]; HRAS [PMID 1379346, 1708307, 7637786, 7684828, 7828890, 8125934 and 44 more]; KRAS [PMID 1708307, 8125934, 8316840, 8903320, 9115251, 9398617 and 22 more]; NFATC2 [PMID 1708307, 8125934, 8316840, 8903320, 9115251, 9398617 and 14 more]; NRAS [PMID 1379346, 1708307, 8125934, 8316840, 8903320, 9115251 and 24 more]; PRKCA [PMID 1334462, 1708307, 2196173, 8125934, 8316840, 8319594 and 26 more]; PRKCB [PMID 1334462, 1708307, 2196173, 8125934, 8316840, 8319594 and 20 more]; PRKCD [PMID 1334462, 1708307, 2196173, 7499357, 7935392, 8125934 and 35 more]; PRKCE [PMID 1334462, 1708307, 2196173, 7737351, 8125934, 8316840 and 25 more]; PRKCG [PMID 1708307, 8125934, 8316840, 8319594, 8903320, 9115251 and 16 more]; PRKCH [PMID 1708307, 8125934, 8316840, 8319594, 8903320, 9115251 and 14 more]; PRKCQ [PMID 1334462, 1708307, 2196173, 3919143, 8125934, 8316840 and 27 more]; PRRT2 [PMID 1708307, 8125934, 8316840, 8903320, 9115251, 9398617 and 15 more]; RASGRP1 [PMID 1334462, 1708307, 2196173, 8125934, 8316840, 8903320 and 21 more]; RASGRP2 [PMID 1334462, 1708307, 2196173, 8125934, 8316840, 8903320 and 21 more]; RRAS [PMID 1708307, 8125934, 8316840, 8903320, 9115251, 9228027 and 22 more]; TRPC3 [PMID 1334462, 1708307, 2196173, 8125934, 8316840, 8903320 and 19 more].
HRAS changes the state of ABI1 [PMID 1652056, 7982920, 8052307, 9029085, 9307042, 9593664 and 38 more]; ABI2, WASF1 [PMID 1652056, 7982920, 8052307, 9029085, 9307042, 9593664 and 25 more]; ADAP1 [PMID 1652056, 7982920, 8052307, 9029085, 9307042, 9593664 and 24 more]; AKT1 [PMID 1652056, 7637810, 7982920, 8052307, 8524413, 8617294 and 63 more]; AKT2, AKT3 [PMID 1652056, 7982920, 8052307, 9029085, 9307042, 9512493 and 24 more]; APC, ARHGEF4 [PMID 1652056, 7982920, 8052307, 9029085, 9307042, 9593664 and 24 more]; ARAP3 [PMID 1652056, 7982920, 8052307, 9029085, 9307042, 9593664 and 24 more]; ARF6 [PMID 1652056, 7982920, 8052307, 9029085, 9307042, 9593664 and 27 more]; BRK1, CYFIP2, NCKAP1 [PMID 1652056, 7982920, 8052307, 9029085, 9307042, 9593664 and 35 more]; BTK, ITK [PMID 1652056, 7982920, 8052307, 9029085, 9307042, 9326591 and 24 more]; CYTH1 [PMID 1652056, 7982920, 8052307, 9029085, 9072969, 9307042 and 25 more]; CYTH2 [PMID 1652056, 7982920, 8052307, 9029085, 9072969, 9307042 and 27 more]; CYTH3 [PMID 1652056, 7982920, 8052307, 9029085, 9072969, 9307042 and 28 more]; DOK1 [PMID 1652056, 7982920, 8052307, 9029085, 9307042, 9593664 and 25 more]; EPS8, SOS1 [PMID 1652056, 7982920, 8052307, 9029085, 9307042, 9593664 and 29 more]; GAB1 [PMID 1652056, 7982920, 8052307, 9029085, 9307042, 9593664 and 28 more]; GSN [PMID 1652056, 7982920, 8052307, 8744948, 9029085, 9307042 and 24 more]; MTOR [PMID 1652056, 7982920, 8052307, 9029085, 9307042, 9593664 and 27 more]; PDPK1 [PMID 1652056, 7982920, 8052307, 9029085, 9307042, 9593664 and 25 more]; PIK3CA [PMID 1375946, 1381348, 1652056, 1718989, 7499247, 7513258 and 55 more]; RAC1 [PMID 1652056, 7627555, 7982920, 8052307, 9029085, 9307042 and 67 more]; SGK1 [PMID 1652056, 7982920, 8052307, 9029085, 9307042, 9593664 and 25 more]; VAV2 [PMID 1652056, 7982920, 8052307, 9029085, 9307042, 9438848 and 25 more]; WASF2 [PMID 1652056, 7982920, 8052307, 9029085, 9307042, 9593664 and 34 more].
Each of HSP90AA1, HSP90AB1, NOS2, NOS3 changes the state of CTNNA1, CTNNB1 [PMID 10376602, 10376603, 10908731, 11029009, 11029403, 11044445 and 14 more]; PRKG1 [PMID 10376602, 10376603, 10908731, 11029009, 11029403, 11044445 and 14 more].
ITK changes the state of ARFGAP1 [PMID 1708307, 8125934, 8316840, 8903320, 9115251, 9388229 and 14 more]; CALM1, CALM2, CALM3 [PMID 1708307, 8125934, 8316840, 8903320, 9115251, 9398617 and 16 more]; CHN2 [PMID 1708307, 8125934, 8316840, 8903320, 9115251, 9398617 and 14 more]; HRAS [PMID 1379346, 1708307, 7637786, 7684828, 7828890, 8125934 and 44 more]; KRAS [PMID 1708307, 8125934, 8316840, 8903320, 9115251, 9398617 and 16 more]; NFATC2 [PMID 1708307, 8125934, 8316840, 8903320, 9115251, 9398617 and 14 more]; NRAS [PMID 1379346, 1708307, 8125934, 8316840, 8903320, 9115251 and 24 more]; PRKCA [PMID 1708307, 7612269, 8034732, 8125934, 8316840, 8319594 and 28 more]; PRKCB [PMID 1708307, 7612269, 8034732, 8125934, 8316840, 8319594 and 22 more]; PRKCD [PMID 1708307, 7499357, 7612269, 7935392, 8034732, 8125934 and 36 more]; PRKCE [PMID 1708307, 7612269, 7737351, 8034732, 8125934, 8316840 and 27 more]; PRKCG [PMID 1708307, 8125934, 8316840, 8319594, 8903320, 9115251 and 16 more]; PRKCH [PMID 1708307, 8125934, 8316840, 8319594, 8903320, 9115251 and 14 more]; PRKCQ [PMID 1708307, 3919143, 7612269, 8034732, 8125934, 8316840 and 29 more]; PRRT2 [PMID 1708307, 8125934, 8316840, 8903320, 9115251, 9398617 and 15 more]; RASGRP1 [PMID 1708307, 7612269, 8034732, 8125934, 8316840, 8903320 and 23 more]; RASGRP2 [PMID 1708307, 7612269, 8034732, 8125934, 8316840, 8903320 and 23 more]; RRAS [PMID 1708307, 8125934, 8316840, 8903320, 9115251, 9228027 and 22 more]; TRPC3 [PMID 1708307, 7612269, 8034732, 8125934, 8316840, 8903320 and 21 more].
Each of KIRREL1, NPHS1, NPHS2 changes the state of ARFGAP1 [PMID 1708307, 8125934, 8316840, 8903320, 9115251, 9388229 and 14 more]; CALM1, CALM2, CALM3 [PMID 1708307, 8125934, 8316840, 8903320, 9115251, 9398617 and 16 more]; CHN2 [PMID 1708307, 8125934, 8316840, 8903320, 9115251, 9398617 and 14 more]; HRAS [PMID 1379346, 1708307, 7637786, 7684828, 7828890, 8125934 and 44 more]; KRAS [PMID 1708307, 8125934, 8316840, 8903320, 9115251, 9398617 and 16 more]; NFATC2 [PMID 1708307, 8125934, 8316840, 8903320, 9115251, 9398617 and 14 more]; NRAS [PMID 1379346, 1708307, 8125934, 8316840, 8903320, 9115251 and 24 more]; PRKCA [PMID 1708307, 8125934, 8316840, 8319594, 8486706, 8903320 and 22 more]; PRKCB, PRKCG [PMID 1708307, 8125934, 8316840, 8319594, 8903320, 9115251 and 16 more]; PRKCD [PMID 1708307, 7935392, 8125934, 8316840, 8319594, 8903320 and 20 more]; PRKCE [PMID 1708307, 7737351, 8125934, 8316840, 8319594, 8486706 and 20 more]; PRKCH [PMID 1708307, 8125934, 8316840, 8319594, 8903320, 9115251 and 14 more]; PRKCQ [PMID 1708307, 3919143, 8125934, 8316840, 8319594, 8903320 and 20 more]; PRRT2 [PMID 1708307, 8125934, 8316840, 8903320, 9115251, 9398617 and 15 more]; RASGRP1 [PMID 1708307, 8125934, 8316840, 8903320, 9115251, 9398617 and 15 more]; RASGRP2 [PMID 1708307, 8125934, 8316840, 8903320, 9115251, 9398617 and 15 more]; RRAS [PMID 1708307, 8125934, 8316840, 8903320, 9115251, 9228027 and 22 more]; TRPC3 [PMID 1708307, 8125934, 8316840, 8903320, 9115251, 9398617 and 14 more].
KRAS changes the state of ABI1 [PMID 1652056, 7982920, 8052307, 9029085, 9307042, 9593664 and 38 more]; ABI2, WASF1 [PMID 1652056, 7982920, 8052307, 9029085, 9307042, 9593664 and 25 more]; ADAP1 [PMID 1652056, 7982920, 8052307, 9029085, 9307042, 9593664 and 24 more]; AKT1 [PMID 1652056, 7637810, 7982920, 8052307, 8524413, 8617294 and 63 more]; AKT2, AKT3 [PMID 1652056, 7982920, 8052307, 9029085, 9307042, 9512493 and 24 more]; APC, ARHGEF4 [PMID 1652056, 7982920, 8052307, 9029085, 9307042, 9593664 and 24 more]; ARAP3 [PMID 1652056, 7982920, 8052307, 9029085, 9307042, 9593664 and 24 more]; ARF6 [PMID 1652056, 7982920, 8052307, 9029085, 9307042, 9593664 and 27 more]; BRK1, CYFIP2, NCKAP1 [PMID 1652056, 7982920, 8052307, 9029085, 9307042, 9593664 and 35 more]; BTK, ITK [PMID 1652056, 7982920, 8052307, 9029085, 9307042, 9326591 and 24 more]; CYTH1 [PMID 1652056, 7982920, 8052307, 9029085, 9072969, 9307042 and 25 more]; CYTH2 [PMID 1652056, 7982920, 8052307, 9029085, 9072969, 9307042 and 27 more]; CYTH3 [PMID 1652056, 7982920, 8052307, 9029085, 9072969, 9307042 and 28 more]; DOK1 [PMID 1652056, 7982920, 8052307, 9029085, 9307042, 9593664 and 25 more]; EPS8, SOS1 [PMID 1652056, 7982920, 8052307, 9029085, 9307042, 9593664 and 29 more]; GAB1 [PMID 1652056, 7982920, 8052307, 9029085, 9307042, 9593664 and 28 more]; GSN [PMID 1652056, 7982920, 8052307, 8744948, 9029085, 9307042 and 24 more]; HRAS [PMID 1549362, 1652056, 2116237, 2121370, 2833817, 7637787 and 55 more]; MTOR [PMID 1652056, 7982920, 8052307, 9029085, 9307042, 9593664 and 28 more]; PDPK1 [PMID 1652056, 7982920, 8052307, 9029085, 9307042, 9593664 and 25 more]; PIK3CA [PMID 1652056, 7982920, 8052307, 9029085, 9307042, 9593664 and 23 more]; RAC1 [PMID 1652056, 7627555, 7982920, 8052307, 9029085, 9307042 and 67 more]; SGK1 [PMID 1652056, 7982920, 8052307, 9029085, 9307042, 9593664 and 25 more]; VAV2 [PMID 1652056, 7982920, 8052307, 9029085, 9307042, 9438848 and 25 more]; WASF2 [PMID 1652056, 7982920, 8052307, 9029085, 9307042, 9593664 and 34 more].
LAT changes the state of ABI1 [PMID 1652056, 7982920, 8052307, 9029085, 9307042, 9593664 and 38 more]; ABI2, WASF1 [PMID 1652056, 7982920, 8052307, 9029085, 9307042, 9593664 and 25 more]; ADAP1 [PMID 1652056, 7982920, 8052307, 9029085, 9307042, 9593664 and 24 more]; AKT1 [PMID 1652056, 7637810, 7982920, 8052307, 8524413, 8617294 and 63 more]; AKT2, AKT3 [PMID 1652056, 7982920, 8052307, 9029085, 9307042, 9512493 and 24 more]; APC, ARHGEF4 [PMID 1652056, 7982920, 8052307, 9029085, 9307042, 9593664 and 24 more]; ARAP3 [PMID 1652056, 7982920, 8052307, 9029085, 9307042, 9593664 and 24 more]; ARF6 [PMID 1652056, 7982920, 8052307, 9029085, 9307042, 9593664 and 27 more]; ARFGAP1 [PMID 1708307, 8125934, 8316840, 8903320, 9115251, 9388229 and 15 more]; BRK1, CYFIP2, NCKAP1 [PMID 1652056, 7982920, 8052307, 9029085, 9307042, 9593664 and 35 more]; BTK, ITK [PMID 1652056, 7518558, 7982920, 8052307, 8629002, 8630736 and 29 more]; CALM1, CALM2, CALM3 [PMID 1708307, 8125934, 8316840, 8903320, 9115251, 9398617 and 17 more]; CHN2 [PMID 1708307, 8125934, 8316840, 8903320, 9115251, 9398617 and 15 more]; CYTH1 [PMID 1652056, 7982920, 8052307, 9029085, 9072969, 9307042 and 25 more]; CYTH2 [PMID 1652056, 7982920, 8052307, 9029085, 9072969, 9307042 and 27 more]; CYTH3 [PMID 1652056, 7982920, 8052307, 9029085, 9072969, 9307042 and 28 more]; DOK1 [PMID 1652056, 7982920, 8052307, 9029085, 9307042, 9593664 and 25 more]; EPS8, SOS1 [PMID 1652056, 7982920, 8052307, 9029085, 9307042, 9593664 and 29 more]; GAB1 [PMID 1652056, 7982920, 8052307, 9029085, 9307042, 9593664 and 28 more]; GSN [PMID 1652056, 7982920, 8052307, 8744948, 9029085, 9307042 and 24 more]; HRAS [PMID 1371879, 1377053, 1379346, 1549362, 1569084, 1652056 and 202 more]; KRAS [PMID 1371879, 1377053, 1569084, 1708307, 1721591, 1898771 and 118 more]; MTOR [PMID 1652056, 7982920, 8052307, 9029085, 9307042, 9593664 and 27 more]; NFATC2 [PMID 1708307, 8125934, 8316840, 8903320, 9115251, 9398617 and 15 more]; NRAS [PMID 1371879, 1377053, 1379346, 1569084, 1708307, 1721591 and 126 more]; PDPK1 [PMID 1652056, 7982920, 8052307, 9029085, 9307042, 9593664 and 25 more]; PIK3CA [PMID 1652056, 7982920, 8052307, 9029085, 9307042, 9593664 and 23 more]; PRKCA [PMID 1708307, 7612269, 8034732, 8125934, 8316840, 8319594 and 29 more]; PRKCB [PMID 1708307, 7612269, 8034732, 8125934, 8316840, 8319594 and 23 more]; PRKCD [PMID 1708307, 7499357, 7612269, 7935392, 8034732, 8125934 and 37 more].

Genes (101): ABI1, ABI2, ADAP1, AKT1, AKT2, AKT3, APC, ARAP3, ARF6, ARFGAP1, ARHGEF4, BLK, BLNK, BRK1, BTK, CALM1, CALM2, CALM3, CAV1, CBL, CD2AP, CHN2, CTNNA1, CTNNB1, CYFIP2, CYTH1, CYTH2, CYTH3, DOK1, EPS8, FGR, FLT1, FYN, GAB1, GRAP2, GSN, HCK, HIF1A, HRAS, HSP90AA1, HSP90AB1, ITK, KIRREL1, KRAS, LAT, LCK, LCP2, LYN, MAPK1, MAPK3, MTOR, NCK1, NCKAP1, NFATC2, NOS2, NOS3, NPHS1, NPHS2, NRAS, NRP1, NRP2, PDGFB, PDGFRB, PDPK1, PGF, PIK3CA, PIK3R1, PLCB1, PLCB2, PLCB3, PLCG1, PLCG2, PRKACA, PRKCA, PRKCB, PRKCD, PRKCE, PRKCG, PRKCH, PRKCQ, PRKG1, PRRT2, PTPN11, RAC1, RASA1, RASGRP1, RASGRP2, RRAS, SGK1, SOS1, SRC, SYK, TRPC3, VAV1, VAV2, VEGFA, VEGFB, WASF1, WASF2, YES1, ZAP70
Small molecules (9): 17beta-hydroxy-5alpha-androstan-3-one; 1D-myo-inositol 1,4,5-trisphosphate; Ca ++; GTP; L-arginine; L-citrulline; nitric oxide; sphingosine 1-phosphate; testosterone

Pathway: VEGFR1 specific signals